SDR16C5: pathway-derived functional interactions
Reactome functional interaction network. Organism: Homo sapiens.

SDR16C5 is acted on by [expression control] MEF2A, MEF2C, STAT3.